Possible Homo sapiens genes, matched automatically to the figure's text: IGF1, FGA, FGB, FGG, COL6A1, COL6A2, COL6A3, COL6A5, COL6A6, COL7A1, COL8A1, COL8A2, COL9A1, COL9A2, COL9A3, COL10A1, COL11A1, COL11A2, COL12A1, COL13A1, COL14A1, COL15A1, COL16A1, COL17A1, COL18A1, COL19A1, COL20A1, COL21A1, COL22A1, COL23A1, COL24A1, COL25A1, COL26A1, COL27A1, COL28A1, COL1A1, COL1A2, COL4A1, COL4A2, COL4A3, COL4A4, COL4A5, COL4A6, COL5A1, COL5A2, COL5A3, FZD4, NMUR1, LPAR3, LGR6, MRGPRX3, MRGPRX4, GPR151, OXER1, GPRC6A, MRGPRX1, VN1R17P, GPR166P, GRM1, GRM2, GRM3, GRM4, GRM5, GRM6, GRM7, GRM8, CASR, GABBR1, GABBR2, GPR156, GPR158, GPR179, GPRC5A, GPRC5B, GPRC5C, GPRC5D, SUCLG1, GNAO1, GNAI1, GNAI2, GNAI3, GNAT1, GNAT2, GNAT3, GNAZ, GNAS, GNAL, GNAQ, GNA11, GNA14, GNA15, GNA12, GNA13, SMN1, B3GLCT, NCAM1, RASA1, RGS6

Caption: Gene ontology analyses of DEGs, functional annotation, and pathway enrichment analyses
Paper: Identification of diagnostic and prognostic biomarkers in lung adenocarcinoma through integrated bioinformatics analysis and real time PCR validation. Rasoul Hossein Zadeh, et al. Sci Rep. 2026;16(NA). PMC12913981, F12
Pathway figure: Identification of diagnostic and prognostic biomarkers in lung adenocarcinoma through integrated bioinformatics analysis and real time PCR validation
